Organism: Rattus norvegicus
Source: PhosphoSitePlus regulatory sites

Modified sites with a known effect (6):
- T45 phosphorylation: RSLGQNPtEAELQDM | domain EF-hand_7 | function: molecular association, regulation | protein binding: CAMK2A (effect not reported) | note: no effects on CaM-kinase I and IV or  CaM-kinase kinase alpha activity. ; non-phosphorylated calmodulin activates CaM-kinase II more than calmodulin phosphorylated on T44 by CaM-kinase IV | PMID 12392717
- T80 phosphorylation: MARKMKDtDSEEEIR | function: molecular association, regulation; activity, inhibited | protein binding: KCNQ4 (induced) | note: accelrates SK channel deactivation; T80 site is key to binding. CAM phosphorylation regulates channel trafficking and stabilizes activity-thereby regulating neuronal excitability.; Calmodulin phosphorylated by CKII in vitro showed reduced activation of erythrocyte plasma membrane Ca2+ pump. | PMID 15363395; 24627475; 8206911
- S82 phosphorylation: RKMKDTDsEEEIREA | function: molecular association, regulation; activity, inhibited; phosphorylation | protein binding: KCNQ4 (induced) | note: T80 site is key to binding. CAM phosphorylation regulates channel trafficking and stabilizes activity-thereby regulating neuronal excitability.; Calmodulin phosphorylated by CKII in vitro showed reduced activation of erythrocyte plasma membrane Ca2+ pump. | PMID 14736917; 24627475; 8206911
- Y100 phosphorylation: FDKDGNGyISAAELR | domain EF-hand_7 | function: activity, induced; protein stabilization | PMID 25830911
- S102 phosphorylation: KDGNGYIsAAELRHV | domain EF-hand_7 | function: molecular association, regulation; activity, inhibited | protein binding: KCNQ4 (induced) | note: T80 site is key to binding. CAM phosphorylation regulates channel trafficking and stabilizes activity-thereby regulating neuronal excitability.; Calmodulin phosphorylated by CKII in vitro showed reduced activation of erythrocyte plasma membrane Ca2+ pump. | PMID 24627475; 8206911
- Y139 phosphorylation: DGDGQVNyEEFVQMM | domain EF-hand_7 | function: activity, induced; protein stabilization | PMID 25830911

Protein: Calm1 (calmodulin 1)
Protein type: Calcium-binding; Protein phosphatase, regulatory subunit
UniProt: P0DP29
